pdzk1ip1 (ZFIN:ZDB-GENE-030616-128)
Organism: Danio rerio
Type: Gene Ontology causal activity model

Annotated activities:
- pdzk1ip1 acts causally upstream of or within hemopoiesis [mutant phenotype: PMID 21571218]